Text mining of the figure suggests these Homo sapiens genes: TH, ACE2, IL17RC, CXCR2, CCL20

Caption: Mechanism of COVID-19 replication and potential cytokines-related therapeutic targets. In the upper part of the figure is depicted the complex mechanism of COVID-19 infection followed by (bottom part) its replication. The cartoon also presents an overview of IL-6 and IL-17A (and cytokine-related available antibodies) signalling pathway. IL-17A binding a heterodimer receptor composed of IL-17RA and IL-17RC induces cytokines production. IL-17A signalling can.be blocked by antibodies targeting IL-17A (Secukinumab or Ixekizumab) or the A chain of its receptor (Brodalumab).
Paper: Interleukin-17A (IL-17A): A silent amplifier of COVID-19. Francesco Maione, et al. Biomed Pharmacother. 2021 Oct;142:111980-111980. PMC8318692, F2
Pathway figure: Interleukin-17A (IL-17A): A silent amplifier of COVID-19
